MNXR154946: Transport of 5(S)-HETE, Active Transport

Reaction: H(+) (MNXM1) [side 1] + ADP (MNXM40333) [side 1] + (5S)-hydroxy-(6E,8Z,11Z,14Z)-eicosatetraenoate (MNXM739655) [side 2] + phosphate (MNXM9) [side 1] = ATP (MNXM3) [side 1] + (5S)-hydroxy-(6E,8Z,11Z,14Z)-eicosatetraenoate (MNXM739655) [side 1] + H2O (WATER) [side 1]
Mass and charge balanced. Transport between compartments.

The same reaction in each source database:
- BiGG C04805ATP (Transport of 5(S)-HETE, Active Transport): ADP C10H12N5O10P2 [cytosol] + H+ [cytosol] + Phosphate [cytosol] + 5(S)-HETE [extracellular] = ATP C10H12N5O13P3 [cytosol] + H2O H2O [cytosol] + 5(S)-HETE [cytosol]
